Rienksma2014 - Genome-scale constraint-based metabolic model of M.tuberculosis (BioModels MODEL1411110000): Glyoxal pathway
Organism: Mycobacterium tuberculosis
2 reactions and 3 genes.

1. R02530
   Methylglyoxal + Glutathione => (R)-S-Lactoylglutathione  (cytoplasm)
   Genes: Rv2641

2. R01736
   Water + (R)-S-Lactoylglutathione => (R)-Lactate + Glutathione  (cytoplasm)
   Genes: Rv2581c or Rv0634c